Ramipril (USP/INN)
KEGG drug D00421
Also called: Altace (TN)

## Properties
Formula: C23H32N2O5
Exact mass: 416.2311
Mol weight: 416.51

## Efficacy
Antihypertensive, Angiotensin-converting enzyme inhibitor

## Diseases
Hypertension

## Targets
ACE (CD143)

## Pathways of the targets
Renin-angiotensin system (hsa04614)

## Class
Cardiovascular agent
DG01925  Renin-angiotensin system inhibitor
DG01501  Angiotensin-converting enzyme inhibitor
DG03231  Antihypertensive
DG01501  Angiotensin-converting enzyme inhibitor

## Products
RAMIPRIL (A-S Medication Solutions), RAMIPRIL (A-S Medication Solutions), RAMIPRIL (A-S Medication Solutions), RAMIPRIL (A-S Medication Solutions), RAMIPRIL (A-S Medication Solutions), RAMIPRIL (A-S Medication Solutions), RAMIPRIL (A-S Medication Solutions), RAMIPRIL (A-S Medication Solutions), RAMIPRIL (Accord Healthcare), RAMIPRIL (Aurobindo Pharma Limited), RAMIPRIL (BluePoint Laboratories), RAMIPRIL (Bryant Ranch Prepack), RAMIPRIL (Bryant Ranch Prepack), RAMIPRIL (Bryant Ranch Prepack), RAMIPRIL (Bryant Ranch Prepack), RAMIPRIL (Cadila Healthcare Limited), RAMIPRIL (Cadila Healthcare Limited), RAMIPRIL (Chartwell RX), RAMIPRIL (DIRECT RX), RAMIPRIL (DirectRX), RAMIPRIL (Dr. Reddy's Laboratories Limited), RAMIPRIL (Exelan Pharmaceuticals), RAMIPRIL (Hikma Pharmaceuticals USA), RAMIPRIL (Lake Erie Medical DBA Quality Care Products LLC), RAMIPRIL (Lupin Pharmaceuticals), RAMIPRIL (Medsource Pharmaceuticals), RAMIPRIL (Medsource Pharmaceuticals), RAMIPRIL (Northwind Pharmaceuticals), RAMIPRIL (Northwind Pharmaceuticals), RAMIPRIL (Northwind Pharmaceuticals), RAMIPRIL (Proficient Rx LP), RAMIPRIL (Proficient Rx LP), RAMIPRIL (Proficient Rx LP), RAMIPRIL (Proficient Rx LP), RAMIPRIL (Proficient Rx LP), RAMIPRIL (Proficient Rx LP), RAMIPRIL (Proficient Rx LP), RAMIPRIL (REMEDYREPACK), RAMIPRIL (REMEDYREPACK), RAMIPRIL (Rising Health), RAMIPRIL (St. Mary's Medical Park Pharmacy), RAMIPRIL (St. Mary's Medical Park Pharmacy), RAMIPRIL (St. Mary's Medical Park Pharmacy), RAMIPRIL (St. Mary's Medical Park Pharmacy), RAMIPRIL (Zydus Pharmaceuticals (USA)), RAMIPRIL (Zydus Pharmaceuticals (USA))

## Classification
Anatomical Therapeutic Chemical (ATC) classification > C CARDIOVASCULAR SYSTEM > C09 AGENTS ACTING ON THE RENIN-ANGIOTENSIN SYSTEM > C09A ACE INHIBITORS, PLAIN > C09AA ACE inhibitors, plain > C09AA05 Ramipril
USP drug classification > Cardiovascular Agents > Angiotensin-converting Enzyme (ACE) Inhibitors > Ramipril
Drug groups > Cardiovascular agent > DG01925  Renin-angiotensin system inhibitor > DG01501  Angiotensin-converting enzyme inhibitor
Drug groups > Cardiovascular agent > DG03231  Antihypertensive > DG01501  Angiotensin-converting enzyme inhibitor
Drug classes > Cardiovascular agent > DG01501  Angiotensin-converting enzyme inhibitor
Drug classes > Cardiovascular agent > DG03231  Antihypertensive
Target-based classification of drugs > Peptidases and inhibitors > Metallo peptidases > Family M2 > ACE (CD143)

## Comment
ATC code: C09AA05
Product: D00421<US>

## Cross-references
CAS: 87333-19-5
PubChem: 7847487
LigandBox: D00421
NIKKAJI: J22.246A
